One subsystem of iSFV_1184, a genome-scale metabolic model of Shigella flexneri 5 str. 8401: 14 reactions and 14 genes.

1. S-adenosylhomocysteine nucleosidase, EC 3.2.2.9
   S-Adenosyl-L-homocysteine + H2O => Adenine + S-Ribosyl-L-homocysteine  (cytosol)
   Genes: pfs

2. S-ribosylhomocysteine cleavage enzyme, EC 4.4.1.21
   S-Ribosyl-L-homocysteine => 4,5-dihydroxy-2,3-pentanedione + L-Homocysteine  (cytosol)
   Genes: ygaG

3. 4,5-dihydroxy-2,3-pentanedione cyclization (spontaneous)
   4,5-dihydroxy-2,3-pentanedione => (2R,4S)-2-methyl-2,4-dihydroxydihydrofuran-3-one  (cytosol)
   Genes: none (spontaneous)

4. (2R,4S)-2-methyl-2,3,3,4-tetrahydroxytetrahydrofuran synthesis (spontaneous)
   H2O + (2R,4S)-2-methyl-2,4-dihydroxydihydrofuran-3-one => (2R,4S)-2-methyl-2,3,3,4-tetrahydroxytetrahydrofuran  (cytosol)
   Genes: none (spontaneous)

5. 4,5-dihydroxy-2,3-pentanedione cyclization (spontaneous)
   4,5-dihydroxy-2,3-pentanedione => H2O + 4-hydroxy-5-methyl-3(2H)-furanone  (cytosol)
   Genes: none (spontaneous)

6. Methionine synthase, EC 2.1.1.13
   5-Methyltetrahydrofolate + L-Homocysteine => H+ + L-Methionine + 5,6,7,8-Tetrahydrofolate  (cytosol)
   Genes: metH or metE

7. Methionine adenosyltransferase, EC 2.5.1.6
   ATP + H2O + L-Methionine => S-Adenosyl-L-methionine + Phosphate + Diphosphate  (cytosol)
   Genes: metK

8. Methionine oxidation (spontaneous)
   Hydrogen peroxide + L-Methionine => H2O + L-Methionine Sulfoxide  (cytosol)
   Genes: none (spontaneous)

9. L-methionine-S-oxide reductase, EC 1.8.4.14, 1.8.4.13
   L-Methionine Sulfoxide + Reduced thioredoxin => H2O + L-Methionine + Oxidized thioredoxin  (cytosol)
   Genes: (msrA and trxC) or (msrA and trxA) or (bisC and trxC) or (bisC and trxA)

10. Methionine oxidation 2 (spontaneous)
   Hydrogen peroxide + L-Methionine => H2O + L-methionine-R-sulfoxide  (cytosol)
   Genes: none (spontaneous)

11. L-methionine-R-sulfoxide reductase, EC 1.8.4.14
   L-methionine-R-sulfoxide + Reduced thioredoxin => H2O + L-Methionine + Oxidized thioredoxin  (cytosol)
   Genes: (yeaA and trxC) or (yeaA and trxA)

12. Homoserine O-succinyltransferase, EC 2.3.1.46
   L-Homoserine + Succinyl-CoA => CoA + O-Succinyl-L-homoserine  (cytosol)
   Genes: metA

13. O-succinylhomoserine lyase (L-cysteine), EC 2.5.1.48
   L-Cysteine + O-Succinyl-L-homoserine => L-Cystathionine + H+ + Succinate  (cytosol)
   Genes: metB

14. Cystathionine b-lyase, EC 4.4.1.8
   L-Cystathionine + H2O => L-Homocysteine + Ammonium + Pyruvate  (cytosol)
   Genes: malY or metC

Genes: pfs, malY, metC, metA, metK, metH, metE, msrA, trxC, trxA, bisC, yeaA, metB, ygaG

Subsystem: Methionine Metabolism